A KEGG ortholog group

## Reactions catalysed
- GDP-mannose <=> GDP-4-dehydro-6-deoxy-D-mannose + H2O (R00888)

## Pathways
- Fructose and mannose metabolism (map00051)
- O-Antigen nucleotide sugar biosynthesis (map00541)
- Metabolic pathways (map01100)
- Biosynthesis of nucleotide sugars (map01250)

## Modules
- GDP-D-Rha4N biosynthesis, Fru-6P => GDP-D-Rha4N (M01006)
- GDP-L-Fuc biosynthesis, GDP-Man => GDP-L-Fuc (M01016)
- GDP-L-Col biosynthesis, GDP-Man => GDP-L-Col (M01017)
- GDP-D-Rha biosynthesis, GDP-Man => GDP-D-Rha (M01018)
- GDP-6-deoxy-Tal biosynthesis, GDP-Man => GDP-6-deoxy-Tal (M01019)
- GDP-D-Rha4NAc biosynthesis, GDP-Man => GDP-D-Rha4N => GDP-D-Rha4NAc (M01020)
- GDP-D-Rha4NFormyl biosynthesis, GDP-Man => GDP-D-Rha4N => GDP-D-Rha4NFormyl (M01034)

## Functional classification
- Enzymes > 4. Lyases > 4.2  Carbon-oxygen lyases > 4.2.1  Hydro-lyases > 4.2.1.47  GDP-mannose 4,6-dehydratase

The ortholog described above: GDPmannose 4,6-dehydratase
KEGG ortholog K01711
Symbol: gmd, GMDS
EC: 4.2.1.47

## Genes in model organisms
- Homo sapiens (human): GMDS
- Mus musculus (house mouse): Gmds
- Drosophila melanogaster (fruit fly): Gmd
- Caenorhabditis elegans (nematode): bre-1, gmd-2
- Arabidopsis thaliana (thale cress): MUR1, GMD1
- Escherichia coli K-12 MG1655: gmd
- Rattus norvegicus (rat): Gmds
- Danio rerio (zebrafish): gmds
- Oryza sativa japonica (Japanese rice): 4340050
- Mycobacterium tuberculosis H37Rv: gmdA
- Pseudomonas aeruginosa PAO1: gmd
- Synechocystis sp. PCC 6803: rfbD, yefA

## Cross-references
- COG: COG1089
- GO: 0008446

## References
- Somoza JR et al. Structural and kinetic analysis of Escherichia coli GDP-mannose 4,6 dehydratase provides insights into the enzyme's catalytic mechanism and regulation by GDP-fucose. Structure 8:123-35 (2000) doi:10.1016/S0969-2126(00)00088-5
- Webb NA et al. Crystal structure of a tetrameric GDP-D-mannose 4,6-dehydratase from a bacterial GDP-D-rhamnose biosynthetic pathway. Protein Sci 13:529-39 (2004) doi:10.1110/ps.03393904
